Ortholog: multidrug efflux pump
KEGG ortholog K18902
Symbol: bpeF

## Modules
* Multidrug resistance, efflux pump BpeEF-OprC (M00698)

## Functional classification
* KEGG Orthology (KO) > Brite Hierarchies > Protein families: signaling and cellular processes > Transporters
* KEGG Orthology (KO) > Brite Hierarchies > Protein families: signaling and cellular processes > Antimicrobial resistance genes
* Transporters > Other transporters > Electrochemical potential-driven transporters
* Antimicrobial resistance genes > Gene sets > Multipdrug resistance modules > Multidrug resistance, efflux pump BpeEF-OprC

## Cross-references
* COG: COG0841
* TC: 2.A.6.2

## References
* Kumar A et al. Method for regulated expression of single-copy efflux pump genes in a surrogate Pseudomonas aeruginosa strain: identification of the BpeEF-OprC chloramphenicol and trimethoprim efflux pump of Burkholderia pseudomallei 1026b. Antimicrob Agents Chemother 50:3460-3 (2006) PMID:17005832
